RNASE1: pathway-derived functional interactions
Reactome functional interaction network. Organism: Homo sapiens.

- RNASE1 is acted on by [activation] CHMP2A, CHMP2B, CHMP3, CHMP4A, CHMP4B, CHMP4C, CHMP6, CHMP7, MVB12A, MVB12B, TSG101, UBAP1, VPS28, VPS37A, VPS37B, VPS37C, VPS37D.
- RNASE1 is functionally linked, without direction, to [same complex, shared input] HSP90AA1, HSP90AB1, HSPA8, LAMP2.